Organism: Homo sapiens
Source: CORUM
Cell line: HEK293 cells
Purification: far western blotting; mass spectrometry studies of complexes; flag tag
Reference: PMID 33961781

Subunits (2):
- THBS3 (thrombospondin 3): Thrombospondin-3
- PDE7A (phosphodiesterase 7A): High affinity 3',5'-cyclic-AMP phosphodiesterase 7A

Complex: PDE7A-THBS3 complex
PDE7A is expressed in human B-lymphocytes and is up-regulated by elevation of intracellular cAMP (PMID: 11812656). It was found to interact with a third member of the thrombospondin gene family, THBS3. In both the mouse and humans, the Thbs3/THBS3 gene is located immediately upstream from the Muc1/MUC1 (episialin) gene (PMID: 1601886).
Functions: 3',5'-cyclic-AMP phosphodiesterase activity; protein heterodimerization activity
Disease: Elevated THBS3 predicts poor overall survival for clear cell renal cell carcinoma (PMID: 36045611).
Drugs: Dipyridamole has a non-selective inhibitory effect on PDE7 activity (PMID: 36268188).
